MNXR134343: ATP:pantothenate 4'-phosphotransferase

Reaction: (R)-pantothenate (MNXM1371612) + ATP (MNXM3) = (R)-4'-phosphopantetheine (MNXM373) + ADP (MNXM40333)
Not balanced or not checked.
Compounds:
- (R)-pantothenate (MNXM1371612; chebi:29032), C9H16NO5, charge -1, SMILES CC(C)(CO)[C@@H](O)C(=O)NCCC(=O)[O-]
- ATP (MNXM3; chebi:30616), C10H12N5O13P3, charge -4, SMILES NC1=NC=NC2=C1N=CN2[C@@H]1O[C@H](COP(=O)([O-])OP(=O)([O-])OP(=O)([O-])[O-])[C@@H](O)[C@H]1O
- (R)-4'-phosphopantetheine (MNXM373; chebi:61723), C11H21N2O7PS, charge -2, SMILES CC(C)(COP(=O)([O-])[O-])[C@@H](O)C(=O)NCCC(=O)NCCS
- ADP (MNXM40333; chebi:456216), C10H12N5O10P2, charge -3, SMILES NC1=NC=NC2=C1N=CN2[C@@H]1O[C@H](COP(=O)([O-])OP(=O)([O-])[O-])[C@@H](O)[C@H]1O
EC numbers: 2.7.1.33 (pantothenate kinase)

The same reaction in each source database:
- ModelSEED rxn02162 (ATP:pantothenate 4'-phosphotransferase; PNTK; pantothenate kinase; pantothenatekinase; rll_99): ATP + PAN = ADP + Phosphopantetheine
